Curated chemical-gene interactions, Comparative Toxicogenomics Database
Organism: Homo sapiens

The compound results in decreased expression of protein:
- A2M (PMID 11304663)

The compound results in increased expression of protein:
- SERPINC1 (PMID 11304663)

Interactions in context:
- [2-(3-(1,3-dicarboxypropyl)ureido)pentanedioic acid binds to the compound binds to 1-(1,3-carboxypropyl)-4,7-carboxymethyl-1,4,7-triazacyclononane binds to Valerates binds to bombesin (7-14) binds to Copper] inhibits the reaction [isospaglumic acid binds to FOLH1 protein] (PMID 24508213)
- [2-(3-(1,3-dicarboxypropyl)ureido)pentanedioic acid binds to the compound binds to 1-(1,3-carboxypropyl)-4,7-carboxymethyl-1,4,7-triazacyclononane binds to Valerates binds to bombesin (7-14) binds to Copper] inhibits the reaction [bombesin, Tyr(4)- binds to GRPR protein] (PMID 24508213)

Compound: Aminocaproic Acid (MeSH D015119)
